heclin
Homo sapiens, Comparative Toxicogenomics Database, MeSH C000712650

Heclin results in decreased activity of mRNA:
- WWP2 (PMID 35258167)

Interactions in context:
- heclin inhibits the reaction [LINC01588 mRNA inhibits the reaction [Oxygen deficiency results in decreased expression of HNRNPL protein]] (PMID 35258167)
- heclin inhibits the reaction [LINC01588 mRNA inhibits the reaction [Oxygen deficiency results in increased secretion of IL6 protein]] (PMID 35258167)
- heclin inhibits the reaction [LINC01588 mRNA inhibits the reaction [Oxygen deficiency results in decreased expression of WWP2 protein]] (PMID 35258167)
- heclin inhibits the reaction [LINC01588 mRNA inhibits the reaction [Oxygen deficiency results in increased expression of SEPTIN4 protein]] (PMID 35258167)
- heclin inhibits the reaction [LINC01588 mRNA inhibits the reaction [Oxygen deficiency results in increased secretion of TNF protein]] (PMID 35258167)

Effects on cell and tissue processes:
- heclin inhibits the reaction [LINC01588 mRNA inhibits the reaction [Oxygen deficiency results in increased negative regulation of cell population proliferation]], in Myocytes, Cardiac, Cell Line (PMID 35258167)
- heclin inhibits the reaction [LINC01588 mRNA inhibits the reaction [Oxygen deficiency results in increased positive regulation of apoptotic process]], in Myocytes, Cardiac, Cell Line (PMID 35258167)
- heclin inhibits the reaction [LINC01588 mRNA inhibits the reaction [Oxygen deficiency results in increased positive regulation of cytolysis]], in Myocytes, Cardiac, Cell Line (PMID 35258167)
- heclin inhibits the reaction [LINC01588 mRNA inhibits the reaction [Oxygen deficiency results in increased positive regulation of reactive oxygen species biosynthetic process]], in Myocytes, Cardiac, Cell Line (PMID 35258167)
